# 2-hydroxychromene-2-carboxylate isomerase
EC 5.99.1.4
Class: Isomerases > Other isomerases > Sole sub-subclass for isomerases that do not belong in the other subclasses
Systematic name: 2-hydroxy-2H-chromene-2-carboxylate---(3E)-4-(2-hydroxyphenyl)-2-oxobut-3-enoate isomerase
Also called: HCCA isomerase; 2HC2CA isomerase; 2-hydroxychromene-2-carboxylic acid isomerase

## Reaction
* 2-hydroxy-2H-chromene-2-carboxylate = (3E)-4-(2-hydroxyphenyl)-2-oxobut-3-enoate

## Reactions in KEGG
* trans-o-Hydroxybenzylidenepyruvate <=> 2-Hydroxychromene-2-carboxylate (R05137)

## Substrates
* 2-hydroxy-2H-chromene-2-carboxylate

## Products
* (3E)-4-(2-hydroxyphenyl)-2-oxobut-3-enoate

## Pathways
* Naphthalene degradation (map00626)
* Metabolic pathways (map01100)
* Microbial metabolism in diverse environments (map01120)

## Comment
* This enzyme is involved in naphthalene degradation.

## Orthologs
* 2-hydroxychromene-2-carboxylate isomerase (nahD, K14584)

## History
* EC 5.99.1.4 created 2010

## References
* Ohmoto T et al. Purification and some properties of 2-hydroxychromene-2-carboxylate isomerase from naphthalenesulfonate-assimilating Pseudomonas sp. TA-2. J Biochem 124:591-7 (1998) PMID:9722670
* Keck A et al. Identification and functional analysis of the genes for naphthalenesulfonate catabolism by Sphingomonas xenophaga BN6. Microbiology 152:1929-40 (2006) PMID:16804169
* Eaton RW. Organization and evolution of naphthalene catabolic pathways: sequence of the DNA encoding 2-hydroxychromene-2-carboxylate isomerase and trans-o-hydroxybenzylidenepyruvate hydratase-aldolase from the NAH7 plasmid. J Bacteriol 176:7757-62 (1994) PMID:8002605
* Thompson LC et al. 2-Hydroxychromene-2-carboxylic acid isomerase: a kappa class glutathione transferase from Pseudomonas putida. Biochemistry 46:6710-22 (2007) PMID:17508726
